EC 2.5.1.46: deoxyhypusine synthase (BRENDA) (part 3 of 4)
Reaction: dehydrospermidine + [enzyme]-lysine = N-(4-aminobutylidene)-[enzyme]-lysine + propane-1,3-diamine

Function (continued):
- malfunction (importance of imbalances in eIF5A hypusination in Fusarium graminearum: overexpression of gene DHS leads to increased virulence in Triticum aestivum, elevated production of the mycotoxin deoxynivalenol, more infection structures, faster Triticum aestivum tissue invasion in plants and increases vegetatively produced conidia. Overexpression of the enzyme DOHH completely prevents infection structure formation, pathogenicity in Triticum aestivum and Zea mays, leads to overproduction of reactive oxygen species, reduced DON mycotoxin production and increased sexual reproduction. Simultaneous overexpression of both genes restores wild type-like phenotypes, strongly increased hypusinated eIF5A in DOHH overexpression mutant in comparison to wild-type, and the DHS overexpression mutants); Fusarium graminearum [Martinez-Rocha 2016]
- malfunction (inhibition of DHS by GC7 induces antiproliferative effects in vitro. GC7 treatment induces premature senescence in U87-MG cells, co-treatment of glioblastoma cells with TMZ/BCNU and GC7 has an additive antiproliferative effect); Homo sapiens [Preukschas 2012]
- malfunction (inhibition of proliferation of BA/F3 p210 cells including the imatinib resistant mutants M351T, E255K, and T315I by deoxyhypusine synthase inhibitors); Mus musculus [Ziegler 2012]
- malfunction (severe effects of knockout of Eif5a gene or Dhps gene in mice in cell lines RRE174 with Eif5a disruption and RRM039 with Dhps disruption, Eif5a heterozygous knockout mice and Dhps heterozygous knockout mice are viable and fertile, but, homozygous Eif5a1gt/gt embryos and Dhpsgt/gt embryos die early in embryonic development. Upon transfer to in vitro culture, homozygous Eif5agt/gt or Dhpsgt/gt blastocysts at E3.5 show growth defects when compared to heterozygous or wild-type blastocysts); Mus musculus [Nishimura 2012]
- malfunction (the dys1-1 mutant shows a strong depletion of mutated Dys1 protein, resulting in more than 2fold decrease in hypusine levels relative to the wild type. he growth phenotype of dys1-1 mutant is severe, growing only in the presence of 1 M sorbitol, an osmotic stabilizer, the sorbitol requirement from dys1-1 is not associated with cell lysis. The dys1-1 mutant genetically interacts with the sole yeast protein kinase C (Pkc1) and Asc1, a component of the 40S ribosomal subunit. The dys1-1 mutant is synthetically lethal in combination with asc1DELTA and overexpression of TIF51A (eIF5A) or DYS1 is toxic for an asc1DELTA strain. Inactive Pkc1 (K853R) form does not affect the dys1-1 mutant. Dys1-1 mutant phenotype, overview); Saccharomyces cerevisiae [Galvao 2013]
- metabolism (deoxyhypusine synthase catalyzes a step in hypusine sythesis, a unique mmoified lysine derivative of eukaryotic translation initiation factor 5A, eIF5A); Homo sapiens [Park 2011]
- metabolism (first enzyme of the hypusine pathway); Theileria parva [Njuguna 2014]
- metabolism (the enzyme is involved in synthesis of synthesis homospermidine); Nostoc sp. PCC 7120 = FACHB-418 [Burnat 2018]
- metabolism (the functions of Asc1 associated with protein synthesis are necessary in the absence of wild type levels of hypusine-containing eIF5A in the cell); Saccharomyces cerevisiae [Galvao 2013]
- physiological function (activation of eukaryotic translation initiation factor eIF5A requires a posttranslational modification, forming the unique amino acid hypusine. This activation is mediated by two enzymes, deoxyhypusine synthase, DHS, and deoxyhypusine hydroxylase, DOHH. Enzyme DHS catalyzes eIF5A Lys56 hypusination and is essential in Fusarium graminearum); Fusarium graminearum [Martinez-Rocha 2016]
- physiological function (clonal transgenic parasites with integration of glmS riboswitch downstream of the DHS gene show DHS protein in the cytoplasm of in asexual stages. The DHS protein can be attenuated fivefold in transgenic parasites with an active riboswitch. Attenuation of DHS expression for 72 h leads to a significant reduction of hypusinated protein, while global protein synthesis is unaffected. Parasites with attenuated DHS expression show a significant growth defect. DHS-attenuated parasites show increased sensitivity to inhibitor N1-guanyl-1,7-diaminoheptane); Plasmodium falciparum [Aroonsri 2019]
- physiological function (deoxyhypusine synthase catalyzes the synthesis of deoxyhypusine [N?-(4-aminobutyl)-lysine], the first step in the post-translational synthesis of an unusual amino acid hypusine [N?-(4-amino-2-hydroxybutyl)-lysine]); Homo sapiens [Wolff 2011]
- physiological function (deoxyhypusine synthase, DHS, catalyzes the post-translational formation of the amino acid hypusine. Hypusine is unique to the eukaryotic translational initiation factor 5A (eIF5A), and is required for its functions in mRNA shuttling, translational elongation and stress granule formation. DHS promotes cytokine and ER stress signaling in the islet beta cell and thereby contributes to its dysfunction in the setting of diabetes mellitus); Mus musculus [Templin 2011]
- physiological function (deoxyhypusine synthase, an NAD+-dependent enzyme, catalyzes the first step in the post-translational synthesis of an unusual amino acid, hypusine (N-(4-amino-2-hydroxybutyl)lysine), in the eukaryotic initiation factor 5A precursor protein, DHS34 is essential for Leishmania donovani); Leishmania donovani [Chawla 2010]
- physiological function (eukaryotic translation initiation factor 5A, eIF5A, is a small acidic protein and the only cellular protein that contains the unique modified lysine, hypusine [N1-(4-amino-2-hydroxybutyl)lysine]. Hypusine is formed by the post-translational modification of one specific lysine residue of the eIF5A precursor, eIF5A(Lys), in two consecutive enzymatic steps. The first enzyme, deoxyhypusine synthase, DHS, catalyzes the transfer of the aminobutyl moiety from the polyamine spermidine to form an intermediate, deoxyhypusine [N1-(4-aminobutyl)lysine] residue, which is subsequently hydroxylated by deoxyhypusine hydroxylase); Homo sapiens [Park 2011]
- physiological function (hypusination of eIF5A is an important post-translational modification essential for cell proliferation. This modification occurs in a two step processcatalyzed by deoxyhypusine synthase followed by deoxyhypusine hydroxylase); Cryptosporidium parvum [Mittal 2014]
- physiological function (hypusine is formed from spermidine, a metabolite of polyamine metabolism, by the sequential action of two catalytic enzymes, deoxyhypusine synthase (DHPS) and deoxyhypusine hydroxylase (DOHH). These enzymes have an important role in post-translational modification of eukaryotic translation factor 5A (eIF5A), which functions in protein synthesis. The hypusine cascade contributes to cell proliferation and embryogenesis by the regulation of translation elongation in healthy cells. DHPS-mediated hypusine-modification of eukaryotic translation factor 5A facilitates the translation of RhoA, resulting in the activation of the RhoA signaling pathway and leading to not only increased cell motility, invasion and metastasis of cancer cells in vitro, but also increased tumor growth in vivo. DHPS regulates the expression and activation of RhoA, DHPS may regulate the organization of F-actin through the increase in RhoA protein level. Hypusinated eIF5A may regulate tumor growth and metastasis via the RhoA signaling pathway); Homo sapiens [Muramatsu 2016]
- physiological function (hypusine is formed posttranslationally by the addition of the 4-aminobutyl moiety from the polyamine spermidine to a specific lysine residue, catalyzed by deoxyhypusine synthase, DHPS, and subsequent hydroxylation by deoxyhypusine hydroxylase, DOHH. Essential role of eIF5A-1 and deoxyhypusine synthase in mouse embryonic development, overview); Mus musculus [Nishimura 2012]
- physiological function (hypusine modification is an irreversible protein modification and naturally occurring eIF5A exists predominantly as the hypusinated form. Deoxyhypusine synthase catalyzes the transfer of the aminobutyl moiety from spermidine to a specific lysine of the eIF5A precursor to form the deoxyhypusine [N?-(4-aminobutyl)lysine] intermediate. Hypusine is formed from deoxyhypusine by the action of EC 1.14.99.29, deoxyhypusine monooxygenase); Homo sapiens [Hyvoenen 2012]
- physiological function (in a mouse model that enables the inducible, postnatal deletion of Dhps specifically in postnatal islet beta cells, removal of Dhps does not have an effect under normal physiologic conditions. Upon development of insulin resistance, which induces beta-cell proliferation, Dhps deletion causes alterations in proteins required for mRNA translation and protein secretion, reduced production of the cell cycle molecule cyclin D2, impaired beta-cell proliferation, and induces overt diabetes. Hypusine biosynthesis is downstream of protein kinase C-zeta and is required for c-Myc-induced proliferation); Mus musculus [Levasseur 2019]
- physiological function (the enzyme deoxyhypusine synthase is required for spermidine-dependent hypusine modification of a lysine residue in the essential translation factor eIF5A. Enzyme DHS is essential for infectivity of Trypanosoma brucei in mice); Trypanosoma brucei brucei [Nguyen 2013]
- physiological function (the enzyme is required for spermidine-mediated activation of eIF5A by hypusination. Activated elF5A is involved in several aspects of plant biology such as the control of flowering time, the aerial and root architecture, and root hair growth. In addition, the pathway is required for adaptation to challenging growth conditions such as high salt and high glucose medium and to elevated concentrations of the plant hormone abscisic acid); Arabidopsis thaliana [Belda-Palazon 2016]
- physiological function (the eukaryotic translation initiation factor 5A (eIF5A) is essential for cell proliferation, becoming functionally active only after post-translational conversion of a specific Lys to hypusine catalyzed by deoxyhypusine synthase, the rate-limiting enzyme of this two-step process); Homo sapiens [Hyvoenen 2015]
- physiological function (the plant stress hormone abscisic acid causes a reduction in the hypusination of eIF5A1 probably through the post-transcriptional alteration of DHS activity); Arabidopsis thaliana [Belda-Palazon 2014]
- physiological function (translation elongation factor aIF5A is hypusinated and also forms a stable complex with deoxyhypusine synthase); Saccharolobus solfataricus [Bassani 2018]
- physiological function (translation factor eIF5A undergoes an essential and conserved posttranslational modification at a specific lysine, K51, to generate the residue hypusine. The enzymes deoxyhypusine synthase (Dys1) and deoxyhypusine hydroxylase (Lia1) catalyze this two-step modification process. Correlated role for eIF5A and Asc1 in coordinating the translational control of a subset of mRNAs associated with cell integrity); Saccharomyces cerevisiae [Galvao 2013]
- physiological function (virus-mediated PhDHS silencing causes a sectored chlorotic leaf phenotype. Chlorophyll levels and photosystem II activity are reduced, and chloroplast development is abnormal in DHS-silenced leaves. Silencing results in extended leaf longevity and thick leaves. 308 proteins are upregulated and 266 proteins are downregulated in DHS-silenced plants compared with control. The mRNA level of eIF5A-1 significantly decreases in DHS-silenced plants, while those of another three eIF5As are not significantly affected); Petunia x hybrida [Liu 2019]

Localisation:
- cytoplasm; Rattus norvegicus, Saccharomyces cerevisiae, Neurospora crassa, Petunia x hybrida [Wolff 1990, Tao 1995, Kang 1995, Liu 2019]
- cytoplasm (of clonal transgenic parasites with integration of glmS riboswitch downstream of the DHS gene); Plasmodium falciparum [Aroonsri 2019]
- endoplasmic reticulum; Mus musculus [Templin 2011]
- kinetoplast; Trypanosoma brucei brucei [Nguyen 2013]
- nucleus; Petunia x hybrida [Liu 2019]

Source tissue:
- DHS is ubiquitously expressed in CD34+ cellss from patients with chronic myeloid leukemia and acute myeloid leukemia; Homo sapiens [Ziegler 2012]
- tissue-specific expression of enzyme DSS; Ipomoea neei [Kaltenegger 2013]
- 32D cell; Mus musculus [Ziegler 2012]
- BA/F3 cell; Mus musculus [Ziegler 2012]
- blastocyst; Mus musculus [Nishimura 2012]
- cell culture (DHS is ubiquitously expressed in primary mouse cells and murine cell lines); Mus musculus [Ziegler 2012]
- culture condition:CD34+ cell; Homo sapiens [Ziegler 2012]
- DU-145 cell; Homo sapiens [Hyvoenen 2012, Hyvoenen 2015, Khomutov 2015]
- embryo; Gallus gallus [Kang 2002]
- ES cell; Mus musculus [Nishimura 2012]
- fibroblast; Mus musculus [Templin 2011]
- flower (anther of developing flower); Arabidopsis thaliana [Duguay 2007]
- flower (expression of DHS1, no expression of DHS2); Crotalaria juncea [Nurhayati 2005]
- flower (low level); Nicotiana tabacum, Senecio vernalis [Moll 2002]
- flower bud; Senecio vernalis [Moll 2002]
- flower bud (expression of DHS1, no expression of DHS2); Crotalaria juncea [Nurhayati 2005]
- fruit; Nicotiana tabacum [Moll 2002]
- glioblastoma cell; Homo sapiens [Preukschas 2012]
- HeLa cell; Homo sapiens [Klier 1995]
- heterocyst (SpeY accumulates in vegetative cells but also at significant levels in heterocysts); Nostoc sp. PCC 7120 = FACHB-418 [Burnat 2018]
- HOC313 cell (highly increased DHPS expression level); Homo sapiens [Muramatsu 2016]
- leaf; Nicotiana tabacum, Arabidopsis thaliana, Triticum aestivum [Moll 2002, Duguay 2007, Woriedh 2011]
- leaf (expression of DHS1, low expression of DHS2); Crotalaria juncea [Nurhayati 2005]
- leaf (senescing); Brassica napus [Wang 2005]
- leaf (young, low level); Senecio vernalis [Moll 2002]
- liver; Mus musculus [Templin 2011]
- MEF cell; Mus musculus [Templin 2011, Ziegler 2012]
- NCE-G55T2 cell; Homo sapiens [Preukschas 2012]
- neuroblastoma cell; Homo sapiens [Schultz 2018]
- NIH-3T3 cell; Mus musculus, Homo sapiens [Ziegler 2012]
- ovary; Nicotiana tabacum [Moll 2002]
- pancreatic beta cell; Mus musculus [Templin 2011]
- pancreatic islet (beta-islet cell); Mus musculus [Templin 2011]
- petal; Nicotiana tabacum [Moll 2002]
- promastigote; Leishmania donovani [Chawla 2010]
- root; Nicotiana tabacum [Moll 2002]
- root (expression of DHS1,low expression of DHS2); Crotalaria juncea [Nurhayati 2005]
- root (high activity); Senecio vernalis [Moll 2002]
- schizont (significantly increased enzyme expression level); Theileria parva [Njuguna 2014]
- seedling; Phalaenopsis sp., Zea mays [Nurhayati 2009]
- shoot; Nicotiana tabacum, Senecio vernalis [Moll 2002]
- shoot (expression of DHS1, low expression of DHS2); Crotalaria juncea [Nurhayati 2005]
- shoot tip; Senecio vernalis [Ober 1999b]
- squamous cell carcinoma cell; Homo sapiens [Muramatsu 2016]
- stamen; Nicotiana tabacum [Moll 2002]
- stem (young or old, low level); Senecio vernalis [Moll 2002]
- testis; Rattus norvegicus, Bos taurus [Wolff 1990, Wolff 1995, Jakus 1993, Huang 2004a]
- U-87MG cell; Homo sapiens [Preukschas 2012]
- umbilical vein endothelium; Homo sapiens [Lee 2002]
- vegetative cell (SpeY accumulates in vegetative cells but also at significant levels in heterocysts); Nostoc sp. PCC 7120 = FACHB-418 [Burnat 2018]

Post-translational modification:
- phosphoprotein (phosphorylated by protein kinase C in vitro); Gallus gallus, Cricetulus griseus, Saccharomyces cerevisiae [Kang 2002]

Variants:
- DHPS gene silencing by transfection of DHPS-specific short hairpin RNA (shRNA) in LM-pGL4.5 cells; Homo sapiens [Muramatsu 2016]
- DHS knock-down by stable lentiviral expression of shRNAs in G55T2 and U87-MG cells; Homo sapiens [Preukschas 2012]
- DHS34 gene deletion mutations via targeted gene replacement, chromosomal null mutants of DHS34 are only obtained in the presence of a DHS34-containing episome. HYGDELTAdhs34 and PHLEODELLTAdhs34 gene replacement cassettes are individually transfected into wild-type parasites, phenotypes, verview; Leishmania donovani [Chawla 2010]
- construction of heterozygous or homozygous knockout mice via stem cell lines, phenotypes, overview; Mus musculus [Nishimura 2012]
- during purification and crystallization, residue C177 is is covalently modified to a 2-mercaptoethanol adduct; Homo sapiens [Wator 2020]
- generation of a knockout mutant by gene replacement; Trypanosoma brucei brucei [Nguyen 2013]
- generation of deoxyhypusine synthase knockout mutants using siRNA via Agrobacterium strainGV3101/pMP90 transfection in Arabidopsis thaliana; Arabidopsis thaliana [Belda-Palazon 2016]
- generation of the dys1-1 mutant that has a defect in total protein synthesis, a defect in polysome profile indicative of a translation elongation defect and a reduced association of eIF5A with polysomes; Saccharomyces cerevisiae [Galvao 2013]
- mutation of sets of matched pairs, where the same residue is changed in both the catalytic and dead site, melting temperature of mutants is similar to wild-type; Trypanosoma brucei brucei [Afanador 2018]
- replacement of the endogenous DHS and DOHH genes by homologous recombination with the PgpdA-DHS or Pgpd1-DOHH alleles, excluding any possibility of mutagenic effects by ectopic integration; Fusarium graminearum [Martinez-Rocha 2016]
- variant recombinant proteins with i. a truncation of 48 or 97 NH2-terminal amino acids, ii. A truncation of 39 COOH-terminal amino acids, or iii. An internal deletion (ASp262-Ser317) are inactive. A chimeric protein consisting of the complete human sequence and 16 amino acids of the yeast sequence, Gln197-Asn212, not present in the human enzyme, inserted between Glu193 and Gln194 exhibit moderate activity; Homo sapiens [Joe 1995]
- D218A (mutation in catalytic site of subunit DHSp, mutant is unable to catalyze the single-turnover formation of NADH); Trypanosoma brucei brucei [Afanador 2018]
- D238A (NAD-site mutant, less than 5% activity of wild-type); Homo sapiens [Lee 2001]
- D243A (spermidine-site mutant, no spermidine-binding); Homo sapiens [Lee 2001]
- D313A (unable to bind eIF5A-precursor, no synthesis of deoxyhypusine); Homo sapiens [Lee 2001]
- D314A (site-directed mutagenesis, the mutant is active as deoxyhypusine synthase, but inactive as deoxyhypusine hydroxylase); Trichomonas vaginalis [Quintas-Granados 2016]
- D316A (spermidine-site mutant, no spermidine-binding); Homo sapiens [Lee 2001]
- D342A (NAD-site mutant, less than 5% activity of wild-type); Homo sapiens [Lee 2001]
- D405A (mutation in catalytic site of subunit DHSc, impaired in activity); Trypanosoma brucei brucei [Afanador 2018]
- E103A (mutation in catalytic site of subunit DHSp, impaired in activity); Trypanosoma brucei brucei [Afanador 2018]
- E104A (mutation in catalytic site of subunit DHSp, impaired in activity); Trypanosoma brucei brucei [Afanador 2018]
- E137A (NAD-site mutant, less than 5% activity of wild-type); Homo sapiens [Lee 2001]
- E166A (mutation in dead site of subunit DHSc, activity is similar to wild-type. The heterotetrameric complex shows a decrease in melting temperature by 4.9 degrees); Trypanosoma brucei brucei [Afanador 2018]
- E323A (spermidine-site mutant, no spermidine-binding); Homo sapiens [Lee 2001]
- G283A (NAD-site mutant, activity similar to wild-type); Homo sapiens [Lee 2001]
- H266A (mutation in dead site of subunit DHSp, activity is similar to wild-type); Trypanosoma brucei brucei [Afanador 2018]
- H288A (6% of wild-type activity); Homo sapiens [Joe 1997]
- H288A (spermidine-site mutant, no spermidine-binding); Homo sapiens [Lee 2001]
- H313A (site-directed mutagenesis, the mutant is active as deoxyhypusine synthase, but inactive as deoxyhypusine hydroxylase); Trichomonas vaginalis [Quintas-Granados 2016]
- K305A (spermidine-site mutant with retained avtivity); Homo sapiens [Lee 2001]
- K308A (very low reaction rate); Saccharomyces cerevisiae [Wolff 1999]
- K308R (low reaction rate); Saccharomyces cerevisiae [Wolff 1999]
- K308R/K350E (no activity); Saccharomyces cerevisiae [Park 1998]
- K308R/K350P (no activity); Saccharomyces cerevisiae [Park 1998]
- K308R/K350R (no activity); Saccharomyces cerevisiae [Park 1998]
- K329A (spermidine-site mutant, 18-24% spermidine binding capacity); Homo sapiens [Lee 2001]
- K329R (no activity); Homo sapiens [Wolff 2000, Joe 1997]
- K350A (no activity); Saccharomyces cerevisiae [Wolff 1999]
- K350R (no activity); Saccharomyces cerevisiae [Wolff 1999, Park 1998]
- L344K (mutant enzyme is still devoid of any DHS activity, suggesting that other differences in amino acid sequences also contribute to its inactivity); Leishmania donovani [Chawla 2010]
- N173S (recurrent missense variant identified with likely gene disrupting variant (c.1014+1G>A, c.912_917delTTACAT [p.Tyr305_Ile306del]), or c.1A>G [p.Met1] in unrelated individuals having similar neurodevelopmental features that include global developmental delay and seizures. Two of four affected females have short stature. The c.1014+1G>A variant causes aberrant splicing. Recombinant p.Asn173Ser or p.Tyr305_Ile306del protein show reduced (20%) or absent in vitro activity, respectively. The p.Tyr305_Ile306del and p.Asn173Ser variants result in reduced hypusination of eIF5A compared to wild-type DHPS enzyme); Homo sapiens [Ganapathi 2019]
- S317A (NAD-site mutant, activity similar to wild-type); Homo sapiens [Lee 2001]
- T308A (NAD-site mutant, activity similar to wild-type); Homo sapiens [Lee 2001]
- W327A (spermidine-site mutant, no spermidine-binding); Homo sapiens [Lee 2001]

References:
[Wolff 1990] Wolff, E.C.; Park, M.H.; Folk, J.E. Cleavage of spermidine as the first step in deoxyhypusine synthesis. The role of NAD+ (1990), J. Biol. Chem., 265, 4793-4799.
[Ober 1999b] Ober, D.; Hartmann, T. Homospermidine synthase, the first pathway-specific enzyme of pyrrolizidine alkaloid biosynthesis, evolved form deoxyhypusine synthase (1999), Proc. Natl. Acad. Sci. USA, 96, 14777-14782.
[Wolff 1999] Wolff, E.C.; Park, M.H. Identification of lysine350 of yeast deoxyhypusine synthase as the site of enzyme intermediate formation (1999), Yeast, 15, 43-50.
[Wolff 2000] Wolff, E.C.; Wolff.J.; Park, M.H. Deoxyhypusine synthase generates and uses bound NADH in a transient hydride transfer mechanism (2000), J. Biol. Chem., 275, 9170-9177.
[Joe 1995] Joe, Y.A.; Wolff, E.C.; Park, M.H. Cloning and expression of human deoxyhypusine synthase cDNA: structure-function studies with the recombinant enzyme and mutant proteins (1995), J. Biol. Chem., 270, 22386-22392.
[Tao 1995] Tao, Y.; Chen, K.Y. Molecular cloning and functional expression of Neurospora deoxyhypusine synthase cDNA and identification of yeast deoxyhypusine synthase cDNA (1995), J. Biol. Chem., 270, 23984-23987.
[Lee 2001] Lee, C.H.; Um, P.Y.; Park, M.H. Structure-function studies of human deoxyhypusine synthase: identification of amino acid residues critical for the binding of spermidine and NAD (2001), Biochem. J., 355, 841-849.
[Park 1998] Park, M.H.; Joe, Y.A.; Kang, K.R. Deoxyhypusine synthase activity is essential for cell viability in the yeast Saccharomyces cerevisiae (1998), J. Biol. Chem., 273, 1677-1683.
[Joe 1997] Joe, Y.A.; Wolff, E.C.; Lee, Y.B.; Park, M.H. Enzyme-substrate intermediate at a specific lysine residue is required for deoxyhypusine synthesis. The role of Lys329 in human deoxyhypusine synthase (1997), J. Biol. Chem., 272, 32679-32685.
[Kang 1995] Kang, K.R.; Wolff, E.C.; Park, M.H.; Folk, J.E.; Chung, S.I. Identification of YHR068w in Saccharomyces cerevisiae chromosome VIII as a gene for deoxyhypusine synthase. Expression and characterization of the enzyme (1995), J. Biol. Chem., 270, 18408-18412.
[Wolff 1995] Wolff, E.C.; Lee, Y.B.; Chung, S.I.; Folk, J.E.; Park, M.H. Deoxyhypusine synthase from rat testis: purification and characterization (1995), J. Biol. Chem., 270, 8660-8666.
[Jakus 1993] Jakus, J.; Wolff, E.C.; Park, M.H.; Folk, J.E. Features of the spermidine-binding site of deoxyhypusine synthase as derived from inhibition studies. Effective inhibition by bis- and mono-guanylated diamines and polyamines (1993), J. Biol. Chem., 268, 13151-13159.
[Klier 1995] Klier, H.; Csonga, R.; Steinkasserer, A.; Woehl, T.; Lottspeich, F.; Eder, J. Purification and characterization of human deoxyhypusine synthase from HeLa cells (1995), FEBS Lett., 364, 207-210.
[Kang 2002] Kang, K.R.; Kim, J.S.; Chang, S.II; Park, M.H.; Kim, Y.W.; Lim, D.; Lee, S.Y. Deoxyhypusine synthase is phosphorylated by protein kinase C in vivo as well as in vitro (2002), Exp. Mol. Med., 34, 489-495.
[Lee 2002] Lee, Y.; Kim, H.K.; Park, H.E. Park, M.H.; Joe, Y.A.: Effect of N1-guanyl-1,7-diaminoheptane, an inhibitor of deoxyhypusine synthase, on endothelial cell growth, differentiation and apoptosis (2002), Mol. Cell. Biochem., 237, 69-76.
[Moll 2002] Moll, S.; Anke, S.; Kahmann, U.; Hänsch, R.; Hartmann, T.; Ober, D. Cell-specific expression of homospermidine synthase, the entry enzyme of the pyrrolizidine alkaloid pathway in Senecio vernalis, in comparison with its ancestor, deoxyhypusine synthase (2002), Plant Physiol., 130, 47-57.
[Huang 2004a] Huang, J.K.; Tsai, S.; Huang, G.H.; Sershon, V.C.; Alley, A.M.; Wen, L. Molecular cloning of bovine eIF5A and deoxyhypusine synthase cDNA (2004), DNA Seq., 15, 26-32.
[Wang 2005] Wang, T.W.; Wu, W.; Zhang, C.G.; Nowack, L.M.; Liu, Z.; Thompson, J.E. Antisense suppression of deoxyhypusine synthase by vacuum-infiltration of Agrobacterium enhances growth and seed yield of canola (2005), Physiol. Plant., 124, 493-503.
[Nurhayati 2005] Nurhayati, N.; Ober, D. Recruitment of alkaloid-specific homospermidine synthase (HSS) from ubiquitous deoxyhypusine synthase: Does Crotalaria possess a functional HSS that still has DHS activity? (2005), Phytochemistry, 66, 1346-1357.
[Duguay 2007] Duguay, J.; Jamal, S.; Liu, Z.; Wang, T.W.; Thompson, J.E. Leaf-specific suppression of deoxyhypusine synthase in Arabidopsis thaliana enhances growth without negative pleiotropic effects (2007), J. Plant Physiol., 164, 408-420.
[Chawla 2010] Chawla, B.; Jhingran, A.; Singh, S.; Tyagi, N.; Park, M.H.; Srinivasan, N.; Roberts, S.C.; Madhubala, R. Identification and characterization of a novel deoxyhypusine synthase in Leishmania donovani (2010), J. Biol. Chem., 285, 453-463.
[Nurhayati 2009] Nurhayati, N.; Gonde, D.; Ober, D. Evolution of pyrrolizidine alkaloids in Phalaenopsis orchids and other monocotyledons: identification of deoxyhypusine synthase, homospermidine synthase and related pseudogenes (2009), Phytochemistry, 70, 508-516.
[Park 2011] Park, J.; Dias, C.; Lee, S.; Valentini, S.; Sokabe, M.; Fraser, C.; Park, M. Production of active recombinant eIF5A: Reconstitution in E. coli of eukaryotic hypusine modification of eIF5A by its coexpression with modifying enzymes (2011), Protein Eng. Des. Sel., 24, 301-309.
[Hyvoenen 2012] Hyvoenen, M.T.; Keinaenen, T.A.; Khomutov, M.; Simonian, A.; Vepsaelaeinen, J.; Park, J.H.; Khomutov, A.R.; Alhonen, L.; Park, M.H. Effects of novel C-methylated spermidine analogs on cell growth via hypusination of eukaryotic translation initiation factor 5A (2012), Amino Acids, 42, 685-695.
[Nishimura 2012] Nishimura, K.; Lee, S.B.; Park, J.H.; Park, M.H. Essential role of eIF5A-1 and deoxyhypusine synthase in mouse embryonic development (2012), Amino Acids, 42, 703-710.
[Templin 2011] Templin, A.T.; Maier, B.; Nishiki, Y.; Tersey, S.A.; Mirmira, R.G. Deoxyhypusine synthase haploinsufficiency attenuates acute cytokine signaling (2011), Cell Cycle, 10, 1043-1049.
[Ziegler 2012] Ziegler, P.; Chahoud, T.; Wilhelm, T.; Paellman, N.; Braig, M.; Wiehle, V.; Ziegler, S.; Schroeder, M.; Meier, C.; Kolodzik, A.; Rarey, M.; Panse, J.; Hauber, J.; Balabanov, S.; Bruemmendorf, T.H. Evaluation of deoxyhypusine synthase inhibitors targeting BCR-ABL positive leukemias (2012), Invest. New Drugs, 30, 2274-2283.
[Wolff 2011] Wolff, E.C.; Lee, S.B.; Park, M.H. Assay of deoxyhypusine synthase activity (2011), Methods Mol. Biol., 720, 195-205.
[Woriedh 2011] Woriedh, M.; Hauber, I.; Martinez-Rocha, A.L.; Voigt, C.; Maier, F.J.; Schroeder, M.; Meier, C.; Hauber, J.; Schaefer, W. Preventing Fusarium head blight of wheat and cob rot of maize by inhibition of fungal deoxyhypusine synthase (2011), Mol. Plant Microbe Interact., 24, 619-627.
[Preukschas 2012] Preukschas, M.; Hagel, C.; Schulte, A.; Weber, K.; Lamszus, K.; Sievert, H.; Paellmann, N.; Bokemeyer, C.; Hauber, J.; Braig, M.; Balabanov, S. Expression of eukaryotic initiation factor 5A and hypusine forming enzymes in glioblastoma patient samples: implications for new targeted therapies (2012), PLoS ONE, 7, e43468.
[Hyvoenen 2015] Hyvoenen, M.T.; Khomutov, M.; Petit, M.; Weisell, J.; Kochetkov, S.N.; Alhonen, L.; Vepsaelaeinen, J.; Khomutov, A.R.; Keinaenen, T.A. Enantiomers of 3-methylspermidine selectively modulate deoxyhypusine synthesis and reveal important determinants for spermidine transport (2015), ACS Chem. Biol., 10, 1417-1424.
[Quintas-Granados 2016] Quintas-Granados, L.I.; Carvajal Gamez, B.I.; Villalpando, J.L.; Ortega-Lopez, J.; Arroyo, R.; Azuara-Liceaga, E.; Alvarez-Sanchez, M.E. Bifunctional activity of deoxyhypusine synthase/hydroxylase from Trichomonas vaginalis (2016), Biochimie, 123, 37-51.
[Njuguna 2014] Njuguna, J.T.; von Koschitzky, I.; Gerhardt, H.; Laemmerhofer, M.; Choucry, A.; Pink, M.; Schmitz-Spahnke, S.; Bakheit, M.A.; Strube, C.; Kaiser, A. Target evaluation of deoxyhypusine synthase from Theileria parva the neglected animal parasite and its relationship to Plasmodium (2014), Bioorg. Med. Chem., 22, 4338-4346.
[Belda-Palazon 2014] Belda-Palazon, B.; Nohales, M.A.; Rambla, J.L.; Acena, J.L.; Delgado, O.; Fustero, S.; Martinez, M.C.; Granell, A.; Carbonell, J.; Ferrando, A. Biochemical quantitation of the eIF5A hypusination in Arabidopsis thaliana uncovers ABA-dependent regulation (2014), Front. Plant Sci., 5, 202.
[Belda-Palazon 2016] Belda-Palazon, B.; Almendariz, C.; Marti, E.; Carbonell, J.; Ferrando, A. Relevance of the axis spermidine/eIF5A for plant growth and development (2016), Front. Plant Sci., 7, 245.
[Nguyen 2013] Nguyen, S.; Jones, D.C.; Wyllie, S.; Fairlamb, A.H.; Phillips, M.A. Allosteric activation of trypanosomatid deoxyhypusine synthase by a catalytically dead paralog (2013), J. Biol. Chem., 288, 15256-15267.
[Mittal 2014] Mittal, N.; Morada, M.; Tripathi, P.; Gowri, V.S.; Mandal, S.; Quirch, A.; Park, M.H.; Yarlett, N.; Madhubala, R. Cryptosporidium parvum has an active hypusine biosynthesis pathway (2014), Mol. Biochem. Parasitol., 195, 14-22.
[Muramatsu 2016] Muramatsu, T.; Kozaki, K.I.; Imoto, S.; Yamaguchi, R.; Tsuda, H.; Kawano, T.; Fujiwara, N.; Morishita, M.; Miyano, S.; Inazawa, J. The hypusine cascade promotes cancer progression and metastasis through the regulation of RhoA in squamous cell carcinoma (2016), Oncogene, 35, 5304-5316.
[Kaltenegger 2013] Kaltenegger, E.; Eich, E.; Ober, D. Evolution of homospermidine synthase in the convolvulaceae: a story of gene duplication, gene loss, and periods of various selection pressures (2013), Plant Cell, 25, 1213-1227.
[Galvao 2013] Galvao, F.C.; Rossi, D.; Silveira, W.d.a..S.; Valentini, S.R.; Zanelli, C.F. The deoxyhypusine synthase mutant dys1-1 reveals the association of eIF5A and Asc1 with cell wall integrity (2013), PLoS ONE, 8, e60140.
[Khomutov 2015] Khomutov, M.; Keinanen, T.; Hyvonen, M.; Weisell, J.; Vepsalainen, J.; Alhonen, L.; Kochetkov, S.; Khomutov, A. Enantioselective synthesis of (R)- and (S)-3-methylspermidines (2015), Russ. J. Bioorg. Chem., 41, 548-553.
[Martinez-Rocha 2016] Martinez-Rocha, A.L.; Woriedh, M.; Chemnitz, J.; Willingmann, P.; Kroeger, C.; Hadeler, B.; Hauber, J.; Schaefer, W. Posttranslational hypusination of the eukaryotic translation initiation factor-5A regulates Fusarium graminearum virulence (2016), Sci. Rep., 6, 24698.
[Bassani 2018] Bassani, F.; Romagnoli, A.; Cacciamani, T.; Amici, A.; Benelli, D.; Londei, P.; Maertens, B.; Blaesi, U.; La Teana, A. Modification of translation factor aIF5A from Sulfolobus solfataricus (2018), Extremophiles, 22, 769-780 .
[Burnat 2018] Burnat, M.; Li, B.; Kim, S.; Michael, A.; Flores, E. Homospermidine biosynthesis in the cyanobacterium Anabaena requires a deoxyhypusine synthase homologue and is essential for normal diazotrophic growth (2018), Mol. Microbiol., 109, 763-780 .
[Ganapathi 2019] Ganapathi, M.; Padgett, L.R.; Yamada, K.; Devinsky, O.; Willaert, R.; Person, R.; Au, P.B.; Tagoe, J.; McDonald, M.; Karlowicz, D.; Wolf, B.; Lee, J.; Shen, Y.; Okur, V.; Deng, L.; LeDuc, C.A.; Wang, J.; Hanner, A.; Mirmira, R.G.; Park, M.H.; Mastracci, T.L.; Chung, W.K. Recessive rare variants in deoxyhypusine synthase, an enzyme involved in the synthesis of hypusine, are associated with a neurodevelopmental disorder (2019), Am. J. Hum. Genet., 104, 287-298 .
[Schultz 2018] Schultz, C.R.; Geerts, D.; Mooney, M.; El-Khawaja, R.; Koster, J.; Bachmann, A.S. Synergistic drug combination GC7/DFMO suppresses hypusine/spermidine-dependent eIF5A activation and induces apoptotic cell death in neuroblastoma (2018), Biochem. J., 475, 531-545.
[Wator 2020] Wator, E.; Wilk, P.; Grudnik, P. Half way to hypusine-structural basis for substrate recognition by human deoxyhypusine synthase (2020), Biomolecules, 10, 522 .
[Liu 2019] Liu, J.; Chang, X.; Ding, B.; Zhong, S.; Peng, L.; Wei, Q.; Meng, J.; Yu, Y. PhDHS is involved in chloroplast development in petunia (2019), Front. Plant Sci., 10, 284 .
[Aroonsri 2019] Aroonsri, A.; Posayapisit, N.; Kongsee, J.; Siripan, O.; Vitsupakorn, D.; Utaida, S.; Uthaipibull, C.; Kamchonwongpaisan, S.; Shaw, P.J. Validation of Plasmodium falciparum deoxyhypusine synthase as an antimalarial target (2019), PeerJ, 7, e6713 .
[Levasseur 2019] Levasseur, E.M.; Yamada, K.; Pineros, A.R.; Wu, W.; Syed, F.; Orr, K.S.; Anderson-Baucum, E.; Mastracci, T.L.; Maier, B.; Mosley, A.L.; Liu, Y.; Bernal-Mizrachi, E.; Alonso, L.C.; Scott, D.; Garcia-Ocana, A.; Tersey, S.A.; Mirmira, R.G. Hypusine biosynthesis in beta cells links polyamine metabolism to facultative cellular proliferation to maintain glucose homeostasis (2019), Sci. Signal., 12, eaax0715 .
[Afanador 2018] Afanador, G.A.; Tomchick, D.R.; Phillips, M.A. Trypanosomatid deoxyhypusine synthase activity is dependent on shared active-site complementation between pseudoenzyme paralogs (2018), Structure, 26, 1499-1512 .